00770 - Pantothenate and CoA biosynthesis in Parageobacillus thermoglucosidasius
Subsystem of Parageobacillus thermoglucosidasius NCIMB 11955 genome-scale model (BioModels BIOMD0000001084), a genome-scale metabolic model of Parageobacillus thermoglucosidasius. It holds 27 reactions and 29 genes.

reaction | equation | compartment | EC | gene rule | PMID
ACLS: pyruvate:pyruvate acetaldehydetransferase (decarboxylating) | 2 Pyruvate + H+ => (S)-2-Acetolactate + CO2 | cytosol | 2.2.1.6 | RTMO02716 or RTMO00549 or RTMO02719 | -
KARA1: (R)-2,3-dihydroxy-3-methylbutanoate:NADP+ oxidoreductase (isomerizing) | (R)-2,3-Dihydroxy-3-methylbutanoate + NADP+ <=> (S)-2-Acetolactate + NADPH + 2 H+ | cytosol | 1.1.1.86, 1.1.1.383 | RTMO02720 | -
ASP1DC: L-aspartate 1-carboxy-lyase (beta-alanine-forming) | L-Aspartate + H+ => CO2 + beta-Alanine | cytosol | 4.1.1.15, 4.1.1.11 | RTMO03562 or RTMO04306 or RTMO03561 | -
PANTS: (R)-Pantoate:beta-alanine ligase (AMP-forming) | ATP + (R)-Pantoate + beta-Alanine => Pyrophosphate + AMP + Pantothenate + H+ | cytosol | 6.3.2.1 | RTMO04194 | -
PNTK: ATP:pantothenate 4-phosphotransferase | ATP + Pantothenate => ADP + D-4'-Phosphopantothenate | cytosol | 2.7.1.33 | RTMO02965 | -
PPNCL3: (R)-4-Phosphopantothenate:L-cysteine ligase | ATP + D-4'-Phosphopantothenate + L-Cysteine => Pyrophosphate + AMP + H+ + (R)-4'-Phosphopantothenoyl-L-cysteine | cytosol | 6.3.2.51 | RTMO03625 | -
PPCDC: N-[(R)-4-Phosphopantothenoyl]-L-cysteine carboxy-lyase | H+ + (R)-4'-Phosphopantothenoyl-L-cysteine => CO2 + Pantetheine | cytosol | 4.1.1.36 | RTMO03625 | -
PTPATi: Pantetheine-phosphate adenylyltransferase | ATP + Pantetheine => Pyrophosphate + Dephospho-CoA | cytosol | 2.7.7.3 | RTMO03749 | -
DPCOAK: ATP:dephospho-CoA 3-phosphotransferase | ATP + Dephospho-CoA => CoA + H+ + ADP | cytosol | 2.7.1.24 | RTMO05022 | -
PPNCL2: (R)-4-Phosphopantothenate:L-cysteine ligase | CTP + D-4'-Phosphopantothenate + L-Cysteine => Pyrophosphate + CMP + (R)-4'-Phosphopantothenoyl-L-cysteine | cytosol | 6.3.2.5 | RTMO03625 | -
ALDD2x: Acetaldehyde:NAD+ oxidoreductase | Water + NAD+ + Acetaldehyde => Acetate + NADH + 2 H+ | cytosol | 1.2.1.3 | RTMO02613 or RTMO03923 or RTMO02577 or RTMO02625 or RTMO03151 or RTMO00551 or RTMO01884 | -
DURAD: 5,6-Dihydrouracil:NADP+ oxidoreductase | NADPH + H+ + Uracil => 5,6-Dihydrouracil + NADP+ | cytosol | 1.3.1.2 | RTMO01370 or RTMO01509 or RTMO01368 or RTMO01510 | -
DHPD: 5,6-Dihydrouracil amidohydrolase | Water + 5,6-Dihydrouracil <=> 3-Ureidopropionate | cytosol | 3.5.2.2 | RTMO01371 | -
BUPN: N-Carbamoyl-beta-alanine amidohydrolase | Water + 3-Ureidopropionate + H+ => Ammonium + CO2 + beta-Alanine | cytosol | 3.5.1.6 | RTMO01367 | -
LEUTAi: L-Leucine:2-oxoglutarate aminotransferase | 4-Methyl-2-oxopentanoate + L-Glutamate => L-Leucine + 2-Oxoglutarate | cytosol | 2.6.1.6, 2.6.1.42 | RTMO02713 | -
VALTA: L-Valine:2-oxoglutarate aminotransferase | 3-Methyl-2-oxobutanoic + L-Glutamate <=> L-Valine + 2-Oxoglutarate | cytosol | 2.6.1.42 | RTMO02713 | -
ILETA: L-Isoleucine:2-oxoglutarate aminotransferase | L-Glutamate + (S)-3-Methyl-2-oxopentanoic <=> 2-Oxoglutarate + L-Isoleucine | cytosol | 2.6.1.42 | RTMO02713 | -
GLYALDDr: D-Glyceraldehyde:NAD+ oxidoreductase | Water + NAD+ + D-Glyceraldehyde <=> D-Glycerate + NADH + 2 H+ | cytosol | 1.2.1.3 | RTMO02625 or RTMO02613 or RTMO01884 or RTMO03151 or RTMO00551 or RTMO03923 or RTMO02577 | -
4ABUTD: 4-Aminobutyraldehyde:NAD+ oxidoreductase | Water + 4-Aminobutanal + NADP+ => 4-Aminobutanoate + NADPH + 2 H+ | cytosol | 1.2.1.3 | RTMO03923 or RTMO02577 or RTMO02613 or RTMO03151 or RTMO02625 or RTMO01884 or RTMO00551 | -
DNADDP: Deamino-NAD+ nucleotidohydrolase | Water + Deamino-NAD+ => AMP + Nicotinate ribonucleotide + H+ | cytosol | 3.6.1.9, 3.6.1.22 | RTMO03749 | -
ALDH: (S)-Methylmalonate semialdehyde:NAD+ oxidoreductase | Water + (S)-Methylmalonate semialdehyde + NAD+ => Methylmalonate + NADH + H+ | cytosol | 1.2.1.3 | RTMO03151 or RTMO00551 or RTMO03923 or RTMO02577 or RTMO02625 or RTMO02613 or RTMO01884 | -
DHAD1: (R)-2,3-Dihydroxy-3-methylbutanoate hydro-lyase | (R)-2,3-Dihydroxy-3-methylbutanoate => Water + 3-Methyl-2-oxobutanoic + H+ | cytosol | 4.2.1.9 | RTMO01987 | -
MOHMT: 5,10-Methylenetetrahydrofolate:3-methyl-2-oxobutanoate hydroxymethyltransferase | Water + 3-Methyl-2-oxobutanoic + 5,10-Methylenetetrahydrofolate => 2-Dehydropantoate + Tetrahydrofolate | cytosol | 2.1.2.11 | RTMO04195 | -
DPR: (R)-Pantoate:NADP+ 2-oxidoreductase | 2-Dehydropantoate + NADPH + H+ => (R)-Pantoate + NADP+ | cytosol | 1.1.1.169 | RTMO04239 or RTMO02720 | -
KARI_23dhmp: (R)-2,3-Dihydroxy-3-methylpentanoate:NADP+ oxidoreductase (isomerizing) | (R)-3-Hydroxy-3-methyl-2-oxopentanoate + NADPH + 2 H+ => (R)-2,3-Dihydroxy-3-methylpentanoate + NADP+ | cytosol | 1.1.1.86 | RTMO02720 | -
DHAD2: (R)-2,3-Dihydroxy-3-methylpentanoate hydro-lyase | (R)-2,3-Dihydroxy-3-methylpentanoate => Water + (S)-3-Methyl-2-oxopentanoic + H+ | cytosol | 4.2.1.9 | RTMO01987 | -
ACHBS: pyruvate:2-oxobutanoate acetaldehydetransferase (decarboxylating) | Pyruvate + 2 H+ + 2-Oxobutanoate => (S)-2-Aceto-2-hydroxybutanoate + CO2 | cytosol | 2.2.1.6 | RTMO00549 or RTMO02719 or RTMO02716 | -